Probucol
organism not stated, Comparative Toxicogenomics Database, MeSH D011341

Probucol results in decreased activity of protein:
- ABCA1 (PMID 20083572)
